A KEGG ortholog group

## Functional classification
KEGG Orthology (KO) > Not Included in Pathway or Brite > Unclassified: metabolism > Enzymes with EC numbers

This ortholog is N-acetyl-S-hydroxy-L-cysteine reductase.
KEGG ortholog K28526
Symbol: cmoI
EC: 1.8.4.-

## Genes in model organisms
Bacillus subtilis subsp. subtilis 168: ytnI

## Cross-references
COG: COG0695

## References
Hazra S et al. Cysteine Dealkylation in Bacillus subtilis by a Novel Flavin-Dependent Monooxygenase. Biochemistry 61:952-955 (2022) PMID:35584544
